# Duvoglustat (USAN/INN)
KEGG drug D09605
Also called: 1-Deoxynojirimycin

## Properties
- Formula: C6H13NO4
- Exact mass: 163.0845
- Mol weight: 163.17
- Source: Streptomyces subrutilis

## Efficacy
- Pharmacological chaperone (alpha-glucosidase)

## Targets
- GAA

## Pathways of the targets
- Galactose metabolism (hsa00052)
- Starch and sucrose metabolism (hsa00500)
- Lysosome (hsa04142)

## Interactions
- Drug interaction

## Class
- Antidiabetic agent
- DG02044  Hypoglycemic agent
- DG01663  alpha-Glucosidase inhibitor

## Classification
- Drug groups > Antidiabetic agent > DG02044  Hypoglycemic agent > DG01663  alpha-Glucosidase inhibitor > DG01280  Duvoglustat
- Target-based classification of drugs > Enzymes > Hydrolases (EC3) > Glycosidases > GAA

## Comment
- Pharmacological chaperone
- Treatment of Pompe disease
- Same as: C16843
- Chemical structure group: DG01280

## Cross-references
- CAS: 19130-96-2
- PubChem: 124490345
- PDB-CCD: NOJ[PDBj]
- LigandBox: D09605
